Reaction: urea-1-carboxylate + NH4(+) = biuret + H2O
Mass and charge balanced.
Compounds:
- urea-1-carboxylate (MNXM1122; chebi:15832), C2H3N2O3, charge -1, SMILES NC(=O)NC(=O)[O-]
- NH4(+) (MNXM729302; chebi:28938), H4N, charge 1, SMILES [H][N+]([H])([H])[H]
- biuret (MNXM1545; chebi:18138), C2H5N3O2, charge 0, SMILES NC(=O)NC(N)=O
- H2O (WATER; mnx:WATER), H2O, charge 0, SMILES [H]O[H]

The same reaction in each source database:
- KEGG: Biuret + H2O <=> Urea-1-carboxylate + Ammonia
- MetaCyc: biuret + H2O => urea-1-carboxylate + ammonium
- Rhea: biuret + H2O = urea-1-carboxylate + NH4(+)
- ModelSEED: H2O + Biuret = NH3 + Allophanate
- ModelSEED: H2O + Biuret = Allophanate + NH4+

Names: biuret amidohydrolase; R05563
EC numbers: 3.5.1.84 (biuret amidohydrolase)
Source identifiers: KEGG R05563, MetaCyc RXN-8930, Rhea 17525, ModelSEED rxn03849, ModelSEED rxn41144
MetaNetX MNXR109682
